One subsystem of Koduru2022 - Lactobacillus casei LC5 (BioModels MODEL2210190003), a genome-scale metabolic model of Lacticaseibacillus casei: 19 reactions and 15 genes.

- N6-Acetyl-LL-2,6-diaminoheptanedioate + H2O + H+ -> LL-2,6-Diaminoheptanedioate + Acetate in the cytosol. acetyl-diaminopimelate deacetylase (EC 3.5.1.47), encoded by COBRAProtein66.
- LL-2,6-Diaminoheptanedioate <-> meso-2,6-Diaminoheptanedioate in the cytosol. diaminopimelate epimerase (EC 5.1.1.7), encoded by COBRAProtein166.
- meso-2,6-Diaminoheptanedioate + H+ -> CO2 + L-Lysine in the cytosol. diaminopimelate decarboxylase (EC 4.1.1.20), encoded by COBRAProtein165.
- meso-2,6-Diaminoheptanedioate + ATP + UDP-N-acetylmuramoyl-L-alanyl-D-glutamate -> ADP + H+ + Phosphate + UDP-N-acetylmuramoyl-L-alanyl-D-gamma-glutamyl-meso-2,6-diaminopimelate in the cytosol. UDP-N-acetylmuramoyl-L-alanyl-D-glutamyl-meso-2,6-diaminopimelate synthetase (EC 6.3.2.13), encoded by COBRAProtein508.
- H2O + N6-Acetyl-LL-2,6-diaminoheptanedioate <-> LL-2,6-Diaminoheptanedioate + Acetate in the cytosol. N6 Acetyl LL 2 6 diaminoheptanedioate amidohydrolase (EC 3.5.1.47), encoded by COBRAProtein66.
- 2-Oxoglutarate + N6-Acetyl-LL-2,6-diaminoheptanedioate + H+ <-> N-Acetyl-L-2-amino-6-oxopimelate + L-Glutamate in the cytosol. acetyldiaminopimelate transaminase (EC 1.7.1.7), encoded by COBRAProtein73.
- Acetyl-CoA + H2O + 2,3,4,5-Tetrahydrodipicolinate <-> N-Acetyl-L-2-amino-6-oxopimelate + CoA in the cytosol. apolipoprotein N-acyl transferase (EC 2.3.1.89), encoded by COBRAProtein93.
- 2-Oxoglutarate + N6-Acetyl-LL-2,6-diaminoheptanedioate <-> L-Glutamate + N-Acetyl-L-2-amino-6-oxopimelate in the cytosol. E N-acetyl-L,L-diaminopimelate aminotransferase (EC 2.6.1.-), encoded by COBRAProtein38.
- 2-Oxoglutarate + N-Succinyl-LL-2,6-diaminoheptanedioate <-> L-Glutamate + N-Succinyl-2-L-amino-6-oxoheptanedioate in the cytosol. succinyldiaminopimelate transaminase (EC 2.6.1.17), encoded by COBRAProtein692.
- Acetyl-CoA + H2O + 2,3,4,5-Tetrahydrodipicolinate <-> CoA + N-Acetyl-L-2-amino-6-oxopimelate in the cytosol. Acetyl CoA L 2 3 4 5 tetrahydrodipicolinate N2 acetyltransferase (EC 2.3.1.89), encoded by COBRAProtein93.
- L-Aspartate + ATP <-> 4-Phospho-L-aspartate + ADP in the cytosol. aspartate kinase (EC 2.7.2.4), encoded by COBRAProtein106 or COBRAProtein105.
- L-Aspartate 4-semialdehyde + NADP+ + Phosphate <-> 4-Phospho-L-aspartate + H+ + NADPH in the cytosol. aspartate-semialdehyde dehydrogenase (EC 1.2.1.11), encoded by COBRAProtein99.
- H2O + N-Succinyl-LL-2,6-diaminoheptanedioate -> LL-2,6-Diaminoheptanedioate + Succinate in the cytosol. succinyl-diaminopimelate desuccinylase (EC 3.5.1.18), encoded by COBRAProtein485.
- 2,3-Dihydrodipicolinate + H+ + NADH <-> NAD+ + 2,3,4,5-Tetrahydrodipicolinate in the cytosol. 2,3,4,5-Tetrahydrodipicolinate:NAD+ oxidoreductase (EC 1.17.1.8), encoded by COBRAProtein173.
- H2O + Succinyl-CoA + 2,3,4,5-Tetrahydrodipicolinate -> CoA + N-Succinyl-2-L-amino-6-oxoheptanedioate in the cytosol. tetrahydropicolinate succinylase (EC 2.3.1.117), encoded by COBRAProtein93.
- 2,3-Dihydrodipicolinate + H+ + NADPH -> NADP+ + 2,3,4,5-Tetrahydrodipicolinate in the cytosol. dihydrodipicolinate reductase (NADPH) (EC 1.3.1.26), encoded by COBRAProtein173.
- L-Aspartate 4-semialdehyde + Pyruvate -> 2,3-Dihydrodipicolinate + 2 H2O + H+ in the cytosol. dihydrodipicolinate synthase (EC 4.2.1.52), encoded by COBRAProtein174.
- L-Homoserine + NADP+ <-> L-Aspartate 4-semialdehyde + H+ + NADPH in the cytosol. homoserine dehydrogenase (NADPH) (EC 1.1.1.3), encoded by COBRAProtein320.
- L-Aspartate 4-semialdehyde + H+ + NADH -> L-Homoserine + NAD+ in the cytosol. homoserine dehydrogenase (NADH) (EC 1.1.1.3), encoded by COBRAProtein320.

Genes: COBRAProtein66, COBRAProtein73, COBRAProtein93, COBRAProtein99, COBRAProtein106, COBRAProtein105, COBRAProtein165, COBRAProtein166, COBRAProtein173, COBRAProtein174, COBRAProtein320, COBRAProtein485, COBRAProtein508, COBRAProtein38, COBRAProtein692

Subsystem: Lysine biosynthesis